Curated chemical-gene interactions, Comparative Toxicogenomics Database
Organism: Macaca mulatta

The compound binds to protein:
- DRD2 (PMID 10638823)

Interactions in context:
- the compound binds to and results in decreased activity of DRD3 protein (PMID 10591881)
- [the compound binds to and results in decreased activity of DRD3 protein] which affects the susceptibility to Cocaine (PMID 10591881)

Compound: fluoroclebopride (MeSH C083673)
